RHEA:83863: an L-alpha-amino acid + acetyl-CoA = an N-acetyl-L-alpha-amino acid + CoA + H(+)

Left side:
- an L-alpha-amino acid [L-α-amino acid zwitterion]: CHEBI:59869; formula C2H4NO2R, charge 0; SMILES *[C@H]([NH3+])C(=O)[O-]
- acetyl-CoA [acetyl-CoA(4−)]: CHEBI:57288; formula C23H34N7O17P3S, charge -4; SMILES CC(=O)SCCNC(=O)CCNC(=O)[C@H](O)C(C)(C)COP(=O)([O-])OP(=O)([O-])OC[C@H]1O[C@@H](n2cnc3c(N)ncnc32)[C@H](O)[C@@H]1OP(=O)([O-])[O-]
Right side:
- an N-acetyl-L-alpha-amino acid [N-acetyl-L-α-amino acid anion]: CHEBI:233443; formula C4H5NO3R, charge -1; SMILES *[C@H](NC(C)=O)C(=O)[O-]
- CoA [coenzyme A(4−)]: CHEBI:57287; formula C21H32N7O16P3S, charge -4; SMILES CC(C)(COP(=O)([O-])OP(=O)([O-])OC[C@H]1O[C@@H](n2cnc3c(N)ncnc32)[C@H](O)[C@@H]1OP(=O)([O-])[O-])[C@@H](O)C(=O)NCCC(=O)NCCS
- H(+) [hydron]: CHEBI:15378; formula H, charge 1; SMILES [H+]
Reaction SMILES (left to right): *[C@H]([NH3+])C(=O)[O-].CC(=O)SCCNC(=O)CCNC(=O)[C@H](O)C(C)(C)COP(=O)([O-])OP(=O)([O-])OC[C@H]1O[C@@H](N2C=NC3=C2N=CN=C3N)[C@H](O)[C@@H]1OP(=O)([O-])[O-]>>*[C@H](NC(C)=O)C(=O)[O-].CC(C)(COP(=O)([O-])OP(=O)([O-])OC[C@H]1O[C@@H](N2C=NC3=C2N=CN=C3N)[C@H](O)[C@@H]1OP(=O)([O-])[O-])[C@@H](O)C(=O)NCCC(=O)NCCS.[H+]
Status: approved, chemically balanced.
Gene Ontology function: GO:0140085 L-amino-acid N-acetyltransferase activity
General form of 9 reaction(s):
- L-aspartate + acetyl-CoA = N-acetyl-L-aspartate + CoA + H(+) (RHEA:14165)
- L-phenylalanine + acetyl-CoA = N-acetyl-L-phenylalanine + CoA + H(+) (RHEA:17801)
- L-leucine + acetyl-CoA = N-acetyl-L-leucine + CoA + H(+) (RHEA:20089)
- L-glutamate + acetyl-CoA = N-acetyl-L-glutamate + CoA + H(+) (RHEA:24292)
- L-histidine + acetyl-CoA = N(alpha)-acetyl-L-histidine + CoA + H(+) (RHEA:24596)
- L-methionine + acetyl-CoA = N-acetyl-L-methionine + CoA + H(+) (RHEA:44144)
- L-methionine sulfone + acetyl-CoA = N-acetyl-L-methionine sulfone + CoA + H(+) (RHEA:47656)
- L-methionine sulfoximine + acetyl-CoA = N-acetyl-L-methionine sulfoximine + CoA + H(+) (RHEA:47660)
- L-alpha-phenylglycine + acetyl-CoA = N-acetyl-L-alpha-phenylglycine + CoA + H(+) (RHEA:52680)
